RHEA:59996: 3-(aryl)acrylate reductase

Enzyme classification: EC 1.3.8.15, 3-(aryl)acrylate reductase
Equation: 3-phenylpropanoate + oxidized [electron-transfer flavoprotein] + H(+) = (E)-cinnamate + reduced [electron-transfer flavoprotein]
Left side:
- 3-phenylpropanoate [3-phenylpropionate]: CHEBI:51057; formula C9H9O2, charge -1; SMILES O=C([O-])CCc1ccccc1
- oxidized [electron-transfer flavoprotein]: GENERIC:10685; reactive part FAD (CHEBI:57692)
- H(+) [hydron]: CHEBI:15378; formula H, charge 1; SMILES [H+]
Right side:
- (E)-cinnamate [trans-cinnamate]: CHEBI:15669; formula C9H7O2, charge -1; SMILES O=C([O-])/C=C/c1ccccc1
- reduced [electron-transfer flavoprotein]: GENERIC:10686; reactive part FADH2 (CHEBI:58307)
Reaction SMILES (left to right): O=C([O-])CCC1=CC=CC=C1.CC1=CC2=C(C=C1C)N(C[C@H](O)[C@H](O)[C@H](O)COP(=O)([O-])OP(=O)([O-])OC[C@H]1O[C@@H](N3C=NC4=C3N=CN=C4N)[C@H](O)[C@@H]1O)C1=NC(=O)[N-]C(=O)C1=N2.[H+]>>O=C([O-])/C=C/C1=CC=CC=C1.CC1=CC2=C(C=C1C)N(C[C@H](O)[C@H](O)[C@H](O)COP(=O)([O-])OP(=O)([O-])OC[C@H]1O[C@@H](N3C=NC4=C3N=CN=C4N)[C@H](O)[C@@H]1O)C1=C(N2)C(=O)NC(=O)N1
Status: approved, chemically balanced.
Cross-references: MetaCyc RXN-19882; KEGG R12535

Enzymes curated in Swiss-Prot (1 proteins, 1 organisms):
- Clostridium sporogenes (strain ATCC 15579): acdA, 3-(aryl)acrylate reductase (J7TF92; physiological direction right-to-left; experimental; PMID:29168502)

Literature: PMID:29168502
